Mafb (MAF bZIP transcription factor B)
Mus musculus, PhosphoSitePlus regulatory sites

Protein type: DNA-binding; Oncoprotein; Transcription factor; Tumor suppressor
UniProt: P54841

Modified sites with a known effect (3):
- K32 sumoylation: DLLKFDVkKEPLGRA | process: cell differentiation, inhibited; cell cycle regulation; cell growth, induced; transcription, inhibited | PMID 17548468
- T62 phosphorylation: VSSTPLStPCSSVPS | function: protein degradation | PMID 19932079
- K297 sumoylation: ERDAYKVkCEKLANS | domain bZIP_Maf | process: cell differentiation, inhibited; cell cycle regulation; cell growth, induced; transcription, inhibited | PMID 17548468
